CTAGE10P (Homo sapiens): relations recorded in Comparative Toxicogenomics Database

CTAGE10P is affected by benzo[a]pyrene [PMID 27901495].